PHB1 (Homo sapiens): relations recorded in PhosphoSitePlus

PHB1 has its phosphorylation controlled by AKT1 [PMID 22410782, 25575814, 25719244, 32665357]; INSR [PMID 19238206, 19497338, 22124450, 22410782, 25814448]; KIT [PMID 19238206, 22410782, 25575814, 25814448, 32169072].